Pathway figure: NSE activates AMPK in the liver and muscles to improve glucose metabolism
Paper: The In Vivo Antidiabetic Activity of Nigella sativa Is Mediated through Activation of the AMPK Pathway and Increased Muscle Glut4 Content. Ali Benhaddou-Andaloussi, et al. Evid Based Complement Alternat Med. 2011;2011:538671. PMC3092603, F5
Text mining of the figure suggests these Homo sapiens genes: PRKAG3, PRKAG2, PRKAA1, PRKAA2, PRKAB2, ACACB, PRKAB1, SLC2A4, ACACA, PRKAG1

Caption: NSE activates AMPK in the liver and muscles to improve glucose metabolism. NSE mediates its action by stimulating the adenosine monophosphate-activated protein kinase (AMPK), an enzyme essential. It also reduces the enzymatic pathway involved in increasing fatty acid production by the liver (ACC = acteyl-CoA carboxylase); thus, it increases the sensitivity to insulin. The activation of AMPK can inhibit the pathway of gluconeogenesis in the liver. In the muscle, NSE activates AMPK towards allowing the increased synthesis and translocation of Glut4 and consequently increases glucose transport in muscle. NSE also acts on the pancreas by increasing the secretion of insulin.
